Organisms with evidence: Lepidium sativum
Source: MetaCyc

Reactions in order:
1. glucotropaeolin + H2O => 2-benzyl-thiohydroximate-O-sulfate + D-glucopyranose + H+ (EC 3.2.1.147)
   no enzyme is linked to this step in the database
2. 2-benzyl-thiohydroximate-O-sulfate => phenylacetonitrile + sulfate + S0 (EC 4.8.1.e)
   enzyme: phenylacetonitrile-specifying protein [Lepidium sativum], encoded by TFP (A1XLE2); cofactors: Fe2+
   enzyme: phenylacetonitrile-specifier protein, gene not recorded (protein nitrile-specifier protein NSP2)
   enzyme: phenylacetonitrile-specifying protein [Arabidopsis thaliana], encoded by NSP1, NSP2, NSP3, NSP4, NSP5
3. 2-benzyl-thiohydroximate-O-sulfate => benzylthiocyanate + sulfate (EC 4.8.1.g)
   enzyme: benzyl thiocyanate-forming protein [Lepidium sativum], encoded by TFP (A1XLE2); cofactors: Fe2+
   follows step 1
4. 2-benzyl-thiohydroximate-O-sulfate => benzylisothiocyanate + sulfate (spontaneous)
   follows step 1

Genes (6): TFP, NSP1, NSP2, NSP3, NSP4, NSP5

The pathway described above is: aromatic  glucosinolate activation

Identifier: PWY-6684
Synonyms: glucotropeolin breakdown
Pathway class: Glucosinolate Activation
Expected taxonomic range: Brassicales
Expected taxonomic range: Brassicales
References: PMID 17139450

Summary:
General Background

Glucosinolates are 1-thio-beta-D-glucosides. They are found prominently in the order Capparales, which include cabbage, mustard, oilseed rape, broccoli, and the model plant Arabidopsis. In addition to be responsible for the typical sharp taste and odor of many glucosinolate-producing plants, glucosinolates play an important role in plant defense. In plant herbivore defense, glucosinolates are hydrolyzed and broken down to toxic compounds by the myrosinase system. Myrosinases are S-glycosidases. They are the only known S-glycosidases. Isothiocyanate, automatically formed from the myrosinase product glucosinolate aglycone (thiohydroximate-O-sulfate), is bioactive. It has been shown to have antimicrobial and insecticidal activities. In addition to isothiocyanate, in the presence of specific plant proteins, glucosinolate hydrolysis products are diverted away from isothiocyanate. Epithiospecifier proteins (ESPs), previously characterized, are responsible for the formation simple nitrile or epithionitrile, depending on the structure of the parent glucosinolate (see glucosinolate breakdown). Recently, a thiocyanate-forming protein (TFP) has been cloned and characterized, which can divert glucosinolate hydrolysis to organic thiocyanate formation [PMID 17139450]. In contrast to isothiocyanates, the ecological roles of nitriles and thiocyanates formed in the ESP/TSP system is still unclear. They are more likely to be involved in defense responses against insect herbivores rather than in those against pathogens (reviewed in [Burow09]).

About This Pathway

The production of organic thiocyanate upon glucosinolate hydrolysis is restricted to only a few plant species. Besides, only a few glucosinolates, namely benzylglucosinolate, allylglucosinolate and 4-methylthiobutylglucosinolate can be converted to organic thiocyanate by TFP. In Lepidium sativum, benzylglucosinolate is the major, if not only, glucosinolate found in the above-ground plant organs. Upon tissue damage, benzylglucosinolate is hydrolyzed to isothiocyanate, thiocyanate and simple nitrile. The formation of isothiocyanate from benzylglucosinolate aglycone is spontaneous, whereas the formation of thiocyanate and simple nitrile requires a thiocyanate-forming protein (TFP). TFP has been cloned from Lepidium sativum [PMID 17139450]. It shares 63-68% amino acid sequence identity with known epithiospecifier proteins (ESPs).

The L. sativum TFP does not only catalyze thiocyanate and simple nitrile formation from benzylglucosinolate, but also the formation of simple nitrile and epithionitrile formation from ectopically supplied aliphatic glucosinolates [PMID 17139450].
